MNXR205074: reaction in the MetaNetX namespace

Reaction: diphosphate (MNXM11) + (10Z,13Z,16Z)-docosatrienoyl-CoA (MNXM149266) + H(+) (MNXM1) + AMP (MNXM728294) = ATP (MNXM3) + CoA (MNXM727276) + 10,13,16-Docosatrienoic acid (MNXM816376)
Mass and charge balanced.

The same reaction in each source database:
- VMH HMR_0437: ATP + Coenzyme A + 10Z,13Z,16Z-Docosatriynoic Acid => AMP + Diphosphate + cis,cis,cis-10,13,16-docosatrienoyl-CoA
